# GlxR regulon

Organism: Corynebacterium glutamicum ATCC 13032
Source: RegPrecise 3
Regulator type: Transcription factor
Regulation mode: repressor (activator)
Size: 237 genes in 114 operons
Method: comparative genomics reconstruction; positions are relative to the first gene's start codon

Regulated operons:
- whiB4. Site: TGTGATGCATTCGACA at -96 (score 3.5). Genes: whiB4 (cg0337): Predicted transcriptional regulator, WhiB family.
- cg2361. Site: TGTGACAAGGATAACA at -367 (score 4.1). Genes: cg2361: Cell division initiation protein.
- ramA. Site: GGTGTTCTATGACACT at -369 (score 3.8). Genes: ramA (cg2831): Acetate metabolism transcriptional regulator RamA, LuxR family.
- cg2965. Site: TGTGATCTAAGACTCT at -31 (score 4.2). Genes: cg2965: Predicted transcriptional regulator, AraC family.
- cg0952-mctC. Site: TGTGATCGACAACATA at -142 (score 4). Genes: cg0952: Putative membrane protein; mctC (cg0953): Monocarboxylic acid transporter.
- glxR. Site: AGTGGTCTTTGCCACA at -130 (score 4). Genes: glxR (cg0350): Carbohydrate and energy metabolism global transcriptional regulator GlxR, Crp family.
- nrdF. Site: AGTGACTAAGATCACG at -194 (score 4.3). Genes: nrdF (cg2781): Ribonucleotide reductase of class Ib (aerobic), beta subunit (EC 1.17.4.1).
- benK-benE. Site: TGTGAATCACATCACC at -63 (score 4.5). Genes: benK (cg2642): Benzoate transporter, MFS family; benE (cg2643): Benzoate transporter.
- cg2610. Site: GGTGTGGTGAGTCACT at -98 (score 4). Genes: cg2610: Predicted ABC transporter, substrate-binding protein.
- gltB-gltD. Site: TGTGATGTGTAACACA at -152 (score 4.7). Genes: gltB (cg0229): Glutamate synthase [NADPH] large chain (EC 1.4.1.13); gltD (cg0230): Glutamate synthase [NADPH] small chain (EC 1.4.1.13).
- ramB. Sites: GGTGAGCTTCCTCACA at -290 (score 4.3); GGTGATGGTGATCACG at -29 (score 3.8). Genes: ramB (cg0444): Acetate metabolism transcriptional regulator RamB, XRE family.
- sdhC-sdhA-sdhB-cg0448. Site: TGTGAGGAAGCTCACC at -222 (score 4.3). Genes: sdhC (cg0445): Succinate dehydrogenase, cytochrome b subunit (EC 1.3.99.1); sdhA (cg0446): Succinate dehydrogenase, flavoprotein subunit (EC 1.3.99.1); sdhB (cg0447): Succinate dehydrogenase, iron-sulfur cluster subunit (EC 1.3.99.1); cg0448: Conserved hypothetical protein.
- benA-benB-benC-benD. Site: TGTGATTCACTTCATT at -149 (score 4.1). Genes: benA (cg2637): Benzoate 1,2-dioxygenase, alpha subunit (EC 1.14.12.10); benB (cg2638): Benzoate 1,2-dioxygenase, beta subunit (EC 1.14.12.10); benC (cg2639): Benzoate 1,2-dioxygenase, gamma subunit (EC 1.14.12.10); benD (cg2640): 1,2-dihydroxycyclohexa-3,5-diene-1-carboxylate dehydrogenase (EC 1.3.1.25).
- xylC-cg2952. Sites: TGTGGAAACTATCACA at -181 (score 3.8); AGTGATTGATTTCATA at -46 (score 3.7). Genes: xylC (cg2953): Benzaldehyde dehydrogenase (EC 1.2.1.28 ); cg2952: Conserved hypothetical protein.
- catA-catB-catC. Sites: AATGAAGTGAATCACA at -284 (score 4.1); GATGATTCAGGCCACA at -115 (score 3.8); AGTGATCCGACTCGCA at -53 (score 3.8). Genes: catA (cg2636): Protocatechuate 3,4-dioxygenase beta subunit (EC 1.13.11.1); catB (cg2635): Muconate cycloisomerase (EC 5.5.1.1); catC (cg2634): Muconolactone isomerase (EC 5.3.3.4).
- whiB1. Site: TGTGAATTACCTCACA at -269 (score 4.9). Genes: whiB1 (cg0878): Predicted transcriptional regulator, WhiB family.
- cg0879. Sites: TGTGAGGTAATTCACA at -272 (score 4.9); TGTGGGGTGGAACACA at -218 (score 4.3). Genes: cg0879: Conserved hypothetical protein.
- nlpC. Site: GGTGATTAATGTCACA at -504 (score 5.6). Genes: nlpC (cg2402): Predicted endopeptidase.
- serC. Site: TGTGATGCACGCGACA at -325 (score 3.8). Genes: serC (cg0948): Phosphoserine aminotransferase (EC 2.6.1.52).
- metX. Site: TGTGACCTACACCCCA at -33 (score 4.1). Genes: metX (cg0961): Homoserine O-acetyltransferase (EC 2.3.1.31).
- fas-IB. Site: TGTGATGTTGCTCACG at -164 (score 4.4). Genes: fas-IB (cg0957): Fatty acids acetyl transferase (EC 2.3.1.38) / Enoyl-[acyl-carrier-protein] reductase of FASI (EC 1.3.1.9) / 3-hydroxypalmitoyl-[acyl-carrier-protein] dehydratase (EC 4.2.1.61).
- accDA. Site: TGTGAGATGAAACGCA at -146 (score 3.8). Genes: accDA (cg0951): Acetyl-coenzyme A carboxyl transferase alpha chain (EC 6.4.1.2) / Acetyl-coenzyme A carboxyl transferase beta chain (EC 6.4.1.2).
- rpf2-ksgA-ispE-cg1040-pdxK. Site: CGTGAGGTAGCTCACA at -170 (score 4.5). Genes: rpf2 (cg1037): Cell wall-binding protein; ksgA (cg1038): Dimethyladenosine transferase (EC 2.1.1.-); ispE (cg1039): 4-diphosphocytidyl-2-C-methyl-D-erythritol kinase (EC 2.7.1.148); cg1040: Predicted ABC transporter, ATP-binding protein; pdxK (cg1041): Pyridoxal kinase (EC 2.7.1.35).
- utrA-utrB-utrB-utrD-utrE. Site: TGTAAGACACGTCACT at -103 (score 3.9). Genes: utrA (cg1061): Urea ABC transporter, substrate-binding protein; utrB (cg1062): Urea ABC transporter, permease protein 1; utrB (cg1064): Urea ABC transporter, permease protein 2; utrD (cg1065): Urea ABC transporter, ATP-binding protein 1; utrE (cg1066): Urea ABC transporter, ATP-binding protein 1.
- cg1086. Site: AGTGCTTCACATCACA at -121 (score 4.4). Genes: cg1086: Predicted tRNA-processing ribonuclease.
- cg1142-cg1141-cg1140-cg1139. Site: TGTGCTATAGGACACA at -121 (score 4.3). Genes: cg1142: Conserved hypothetical protein; cg1141: Conserved hypothetical protein; cg1140: Conserved hypothetical protein; cg1139: Conserved hypothetical protein.
- cg1143-cg1144. Site: TGTGTCCTATAGCACA at -105 (score 4.3). Genes: cg1143: Predicted transcriptional regulator, GntR family; cg1144: Conserved hypothetical protein.
- fum. Site: TGTGCCTTATTTCTCA at -127 (score 4). Genes: fum (cg1145): Fumarate hydratase class II (EC 4.2.1.2).
- pobA-pcaK. Sites: TGTGACTTCAACCTCA at -146 (score 4.1); TGAGTCCCAAATCACT at -73 (score 4.1); TGTGAGGTGCACCATT at -58 (score 3.8). Genes: pobA (cg1226): P-hydroxybenzoate hydroxylase (EC 1.14.13.2); pcaK (cg1225): 4-hydroxybenzoate transporter.
- rolH-rolM-rolD. Sites: TGTGATCTAGATAATG at -51 (score 3.6); TGTTGTTCAGTTCACT at -37 (score 3.7). Genes: rolH (cg1309): 3-(3-hydroxyphenyl)propionate hydroxylase (EC 1.14.13.127); rolM (cg1310): Maleylacetate reductase (EC 1.3.1.32); rolD (cg1311): Catechol 1,2-dioxygenase (EC 1.13.11.1).
- deaD. Sites: TTTGACGCAGATCACC at -279 (score 3.8); GGTGGCGCGTGTCACT at -178 (score 3.8); TGTGAGCAATGTCCCA at -104 (score 3.9). Genes: deaD (cg1307): Cold shock ATP-dependent RNA helicase.
- cg0360. Sites: TGTGGCAAATGACACT at -134 (score 3.9); CGTCACTTCAATCTCA at -78 (score 3.4). Genes: cg0360: Predicted phosphatase.
- narK-narG-narH-narJ-narI. Site: AGTGAATTACGACACA at -155 (score 4.4). Genes: narK (cg1345): Nitrate/nitrite transporter; narG (cg1344): Respiratory nitrate reductase alpha chain (EC 1.7.99.4); narH (cg1343): Respiratory nitrate reductase beta chain (EC 1.7.99.4); narJ (cg1342): nitrate reductase delta chain; narI (cg1341): Respiratory nitrate reductase gamma chain (EC 1.7.99.4).
- qacA-qacR-qacX. Site: CGTGGTCTAAAACACC at -63 (score 3.8). Genes: qacA (cg2893): Antiseptic resistance protein; qacR (cg2894): Drugs resistance transcriptional regulator protein QacR, TetR family; qacX (cg2895): Predicted permease.
- pfkA. Site: TGTGCAGCACACCACA at -174 (score 4.1). Genes: pfkA (cg1409): 6-phosphofructokinase (EC 2.7.1.11).
- dnaB. Site: TGAGTTGGAAATCACA at -102 (score 4.1). Genes: dnaB (cg3304): Replicative DNA helicase (EC 3.6.1.-).
- ptsG. Site: TGTGATCCACCACAAA at -230 (score 3.7). Genes: ptsG (cg1537): Glucose-specific PTS system, IIABC component.
- cspB. Site: TGTGATTTATGTTACA at -159 (score 4.5). Genes: cspB (cg0938): Cold-shock DNA-binding domain protein.
- ndh. Site: CGTGACATATGCCATA at -227 (score 3.6). Genes: ndh (cg1656): NADH dehydrogenase (EC 1.6.99.3).
- uspA2. Site: TGTGAGCTGAAACTCA at -56 (score 4.2). Genes: uspA2 (cg1595): Universal stress protein UspA-like nucleotide-binding protein.
- ctaE-qcrC-qcrA-qcrB. Site: TGTGATTTGGGGCAGA at -208 (score 3.6). Genes: ctaE (cg2406): Cytochrome c oxidase polypeptide III (EC 1.9.3.1); qcrC (cg2405): Ubiquinol cytochrome C oxidoreductase, cytochrome C1 subunit; qcrA (cg2404): Ubiquinol-cytochrome C reductase, iron-sulfur subunit (EC 1.10.2.2); qcrB (cg2403): Ubiquinol cytochrome C oxidoreductase, cytochrome B subunit (EC 1.10.2.2).
- mptB-CORAM0001_0942-CORAM0001_0941-ctaA. Site: TGAGATTTAGCTCACA at -58 (score 4.7). Genes: mptB (cg1766): Putative membrane protein; CORAM0001_0942 (cg1767): ABC-type multidrug transport system, ATPase component; CORAM0001_0941 (cg1768): ABC drug efflux pump, inner membrane subunit, DrrB family; ctaA (cg1769): Cytochrome oxidase assembly protein.
- fruR-pfkB-ptsF-ptsH. Sites: TGAGACCATCGTCACA at -266 (score 4.3); AGTGACTGAGGCCACA at -190 (score 4.2). Genes: fruR (cg2118): Fructose utilization transcriptional regulator FruR, DeoR family; pfkB (cg2119): 1-phosphofructokinase (EC 2.7.1.56); ptsF (cg2120): Fructose-specific PTS, IIABC component; ptsH (cg2121): Phosphocarrier protein of PTS system.
- ptsI. Sites: TGTGGCCTCAGTCACT at -232 (score 4.2); TGTGACGATGGTCTCA at -156 (score 4.3). Genes: ptsI (cg2117): Phosphoenolpyruvate-protein phosphotransferase of PTS system (EC 2.7.3.9).
- gdh. Site: AGTGAGTTAAGTCTCA at -259 (score 4.4). Genes: gdh (cg2280): NADP-specific glutamate dehydrogenase (EC 1.4.1.4).
- gluA-gluB-gluC-gluD. Site: TATGACGCAGACCACA at -25 (score 4.2). Genes: gluA (cg2136): Glutamate ABC transporter, ATP-binding protein; gluB (cg2137): Glutamate ABC transporter, substrate-binding protein; gluC (cg2138): Glutamate ABC transporter, permease protein 1; gluD (cg2139): Glutamate ABC transporter, permease protein 2.
- amtB-glnK-glnD. Site: TGTGATGCACTTAACA at -208 (score 4.3). Genes: amtB (cg2261): ammonium transporter NrgA; glnK (cg2260): Nitrogen regulatory protein PII; glnD (cg2258): [Protein-PII] Uridylyltransferase.
- cg1840-cg1839. Site: TGTTATCTAACTCACC at -168 (score 4.1). Genes: cg1840: Conserved hypothetical protein; cg1839: ATPase, AAA family.
- PF09900-PF09900. Site: TGTGACCGTTGCCATG at -101 (score 3). Genes: PF09900 (cg0836): Hypothetical protein, DUF2127 domain; PF09900 (cg0837): Hypothetical protein, DUF2127 domain.
- iolC-iolX-iolA-iolB-iolD-iolE-iolG-iolH. Site: CGTGAGGGTCGCCACA at 12 (score 3.6). Genes: iolC (cg0197): 5-dehydro-2-deoxygluconokinase (EC 2.7.1.92); iolX (cg0198): Hypothetical protein in inositol utilization operon; iolA (cg0199): Malonate semialdehyde dehydrogenase [acetylating] (EC 1.2.1.18); iolB (cg0201): 5-deoxy-glucuronate isomerase (EC 5.3.1.n1); iolD (cg0202): 3D-(3,5/4)-trihydroxycyclohexane-1,2-dione hydrolase (EC 3.7.1.n2); iolE (cg0203): Inosose dehydratase (EC 4.2.1.44); iolG (cg0204): Inositol 2-dehydrogenase (EC 1.1.1.18)/D-chiro-inositol 3-dehydrogenase (EC 1.1.1.n6); iolH (cg0205): Myo-inositol catabolism protein iolH.
- cg3388. Site: TGTGTTGTGGGTTACT at -115 (score 3.8). Genes: cg3388: Predicted 3-hydroxybenzoate and gentisate utilization transcriptional regulator, IclR family.
- genK-genH. Sites: TGTAACTTGGCTCACC at -63 (score 3.8); TGTTTATGACATCACA at -38 (score 3.7). Genes: genK (cg3353): Gentisate transporter; genH (cg3354): 3-hydroxybenzoate 6-hydroxylase.
- genR. Sites: TGTGATGTCATAAACA at -75 (score 3.7); GGTGAGCCAAGTTACA at -50 (score 3.8). Genes: genR (cg3352): 3-hydroxybenzoate degradation transcriptional regulator, IclR family.
- dtpT. Site: TGTGAATTATTTCAAA at -370 (score 3.8). Genes: dtpT (cg3382): Di-/tripeptide transporter.
- genD-genF-genM. Site: TATGTTCGAAGTCACA at -121 (score 3.9). Genes: genD (cg3351): Gentisate 1,2-dioxygenase (EC 1.13.11.4); genF (cg3350): Fumarylpyruvate hydrolase; genM (cg3349): Maleylpyruvate isomerase, mycothiol-dependent (EC 5.2.1.4).
- cg2824. Site: AGTAACTCAACTCTCA at -373 (score 3.5). Genes: cg2824: SAM-dependent methyltransferase.
- cg0875. Site: AATGTTCTACTTCACC at -1 (score 3.5). Genes: cg0875: Conserved hypothetical protein.
- cg3389-cg3390-idhA1-idhA2. Site: AGTGATGCGTGTCATG at -133 (score 3.5). Genes: cg3389: Predicted dehydrogenase; cg3390: Hypothetical protein; idhA1 (cg3391): myo-inositol 2-dehydrogenase; idhA2 (cg3392): myo-inositol 2-dehydrogenase.
- srtB-cg3250. Site: TGAGATTCGCCTAACA at -41 (score 3.8). Genes: srtB (cg3251): Sortase-like protein; cg3250: Short hypothetical protein.
- rpf1. Site: TGTAACATAAATCACA at -413 (score 4.5). Genes: rpf1 (cg0936): Resuscitation-promoting factor Rpf1.
- cg3220-cg3221-cg3223. Site: TGTTGAAAAAATCACA at -82 (score 3.7). Genes: cg3220: conserved membrane-spanning protein; cg3221: Predicted hydrolase, HAD superfamily; cg3223: NADPH-dependent FMN reductase.
- cg3226-lldD. Site: GGTGACACGCCTTACA at -97 (score 3.6). Genes: cg3226: L-lactate permease, PF00083 family; lldD (cg3227): L-lactate dehydrogenase (EC 1.1.2.3).
- ldh-pkp. Site: TGTGATTTTTTCAACA at -162 (score 3.7). Genes: ldh (cg3219): L-lactate dehydrogenase (EC 1.1.1.27); pkp (cg3218): Pyruvate kinase, chloroplastic type (EC 2.7.1.40).
- glpQ-cg3214. Sites: TGAGATCTAAGCCACA at -359 (score 4.5); AGTAATCTGCATCACA at -119 (score 4.2). Genes: glpQ (cg3215): Glycerophosphoryl diester phosphodiesterase (EC 3.1.4.46); cg3214: Conserved hypothetical protein.
- glcB. Sites: TGTGACCTAGATAAAA at -281 (score 3.7); GGTGACGGTGATCACT at -212 (score 4). Genes: glcB (cg2559): Malate synthase G (EC 2.3.3.9).
- ftn. Sites: CGTGATCTTAGTCACT at -286 (score 4.3); TGTGAAACAGGTCTCA at -139 (score 4.3). Genes: ftn (cg2782): Ferritin.
- ctaD-serB-cg2778. Site: TGTGAACCCCTTCACA at -235 (score 4.3). Genes: ctaD (cg2780): Cytochrome c oxidase polypeptide I (EC 1.9.3.1); serB (cg2779): Phosphoserine phosphatase (EC 3.1.3.3); cg2778: Putative hydrolase.
- copR-copS-copZ-copZ-copB. Site: GGTGGGCTGGGTCACC at -257 (score 3.8). Genes: copR (cg3285): Copper homeostasis transcriptional regulator CopR, OmpR family; copS (cg3284): Copper homeostasis regulatory system, sensor kinase; copZ (cg3283): Copper insertion chaperone and transporter component; copZ (cg3282): Copper insertion chaperone and transporter component; copB (cg3281): Copper-translocating P-type ATPase (EC 3.6.3.4).
- cg3170. Site: AGTGATCGAGCGCACA at -59 (score 4). Genes: cg3170: Putative membrane protein.
- metE. Site: TATGAGGTTGCACACC at -367 (score 3.4). Genes: metE (cg1290): 5-methyltetrahydropteroyltriglutamate--homocysteine methyltransferase (EC 2.1.1.14).
- pck. Site: TGTGTCCGTTGTCTCA at -99 (score 3.6). Genes: pck (cg3169): Phosphoenolpyruvate carboxykinase [GTP] (EC 4.1.1.32).
- tctC-tctB-tctA. Sites: TGTAGTCCACACCACA at -108 (score 3.8); GGTGACGTGAATCACC at -85 (score 4.3). Genes: tctC (cg3127): Citrate TTT family transporter, subunit C; tctB (cg3126): Citrate TTT family transporter, subunit B; tctA (cg3125): Citrate TTT family transporter, subunit A.
- adhA. Sites: AATGTTGTAAATCACA at -119 (score 4.1); TGTAATTTAAGGCACA at -90 (score 4.1). Genes: adhA (cg3107): Alcohol dehydrogenase, Zn-dependent ( EC:1.1.1.1 ).
- aldA. Sites: TGTGCGCGTTGTCACA at -82 (score 3.8); TGTCACCTGACGCACA at -53 (score 3.5). Genes: aldA (cg3096): Aldehyde dehydrogenase (EC 1.2.1.3).
- pta-ackA. Site: TATGTAAGAAATCACA at -98 (score 3.6). Genes: pta (cg3048): Phosphate acetyltransferase (EC 2.3.1.8); ackA (cg3047): Acetate kinase (EC 2.7.2.1).
- actA. Site: AGTGGGGTACATCATA at -210 (score 4). Genes: actA (cg2840): Butyryl-CoA:acetate-CoA transferase (EC 2.8.3.8).
- sucC-sucD. Sites: AGTGTTAGACTTCACA at -101 (score 4); GGTGAGTTGAAACACT at -72 (score 4). Genes: sucC (cg2837): Succinyl-CoA ligase [ADP-forming], beta chain (EC 6.2.1.5); sucD (cg2836): Succinyl-CoA ligase [ADP-forming], alpha chain (EC 6.2.1.5).
- glnA. Site: TGTGAACAAAGCTACA at -52 (score 3.7). Genes: glnA (cg2429): Glutamine synthetase type I (EC 6.3.1.2).
- ctaC-ctaF. Site: TGTGACGTGGCATACA at -223 (score 3.9). Genes: ctaC (cg2409): Cytochrome c oxidase polypeptide II (EC 1.9.3.1); ctaF (cg2408): Cytochrome c oxidase polypeptide IV (EC 1.9.3.1).
- gntK. Sites: TGTGACCATACACACC at -136 (score 3.8); TGTGGCGTAGGTCTTA at -112 (score 3.9). Genes: gntK (cg2732): Gluconokinase (EC 2.7.1.12).
- gntP. Site: TGTGGCTTAGATCTCA at -78 (score 4.5). Genes: gntP (cg3216): Gluconate permease.
- cg3195. Sites: AATGACTTGAAACACT at -62 (score 3.7); AGTGAGTCACGACACT at -33 (score 4.1). Genes: cg3195: Flavin-containing monooxygenase (FMO).
- sufR-sufB-sufD-sufC-sufS-sufU-sufT. Site: TGTGAGCTAAATCTCA at -246 (score 4.7). Genes: sufR (cg1765): Iron-sulfur cluster biogenesis transcriptional regulator SufR, ArsR family; sufB (cg1764): Iron-sulfur cluster assembly protein SufB; sufD (cg1763): Iron-sulfur cluster assembly protein SufD; sufC (cg1762): Iron-sulfur cluster assembly ATPase protein SufC; sufS (cg1761): Cysteine desulfurase (EC 2.8.1.7), SufS subfamily; sufU (cg1760): Iron-sulfur cluster assembly scaffold protein; sufT (cg1759): Predicted Fe-S cluster assembly protein.
- ltsA. Site: TGTATGCCACGTCACA at -311 (score 3.9). Genes: ltsA (cg2410): Asparagine synthetase [glutamine-hydrolyzing] (EC 6.3.5.4).
- msiK1-cg2707. Site: AGTGACTCACTTCACT at -71 (score 4.4). Genes: msiK1 (cg2708): Maltose/maltodextrin ABC transporter, ATP-binding protein; cg2707: Predicted ATPase.
- pcaH-pcaG-pcaB-pcaC. Site: TGAGATCTATATCACT at -35 (score 4.5). Genes: pcaH (cg2631): Protocatechuate 3,4-dioxygenase beta chain (EC 1.13.11.3); pcaG (cg2630): Protocatechuate 3,4-dioxygenase alpha chain (EC 1.13.11.3); pcaB (cg2629): 3-carboxy-cis,cis-muconate cycloisomerase (EC 5.5.1.2); pcaC (cg2628): 4-carboxymuconolactone decarboxylase (EC 4.1.1.44).
- vanA-vanB-vanK. Sites: AGTGATTTGAAGCACA at -90 (score 4.4); TATGACCTACGCCATA at -67 (score 3.7). Genes: vanA (cg2616): Vanillate O-demethylase oxygenase subunit (EC 1.14.13.82); vanB (cg2617): Vanillate O-demethylase oxidoreductase (EC 1.14.13.-); vanK (cg2618): Vannilate permease.
- aceA. Sites: TGTGAACCACGCCACC at -119 (score 4.2); AGTGCATTAGCTCATA at -68 (score 3.5). Genes: aceA (cg2560): Isocitrate lyase (EC 4.1.3.1) / Methylisocitrate lyase (EC 4.1.3.30).
- birA-cg0815-purK-kup-cg0819-purE-cg0821. Site: GGTGATTTACATCACT at -62 (score 4.7). Genes: birA (cg0814): Biotin-protein ligase (EC 6.3.4.15); cg0815: Putative membrane protein; purK (cg0816): Phosphoribosylaminoimidazole carboxylase ATPase subunit (EC 4.1.1.21); kup (cg0817): Kup system potassium uptake protein; cg0819: Hypothetical protein; purE (cg0820): Phosphoribosylaminoimidazole carboxylase catalytic subunit (EC 4.1.1.21); cg0821: Conserved hypothetical protein.
- cg2739-acpS. Site: AGTGAAATCACACACA at -153 (score 3.8). Genes: cg2739: Predicted permease, MSF superfamily; acpS (cg2738): Holo-[acyl-carrier protein] synthase (EC 2.7.8.7).
- pyc. Site: AGTGACTGCTATCACC at -52 (score 3.7). Genes: pyc (cg0791): Pyruvate carboxyl transferase (EC 6.4.1.1).
- prpD-prpB-prpC. Site: TGTGGCCTGTCACACA at -75 (score 4.1). Genes: prpD (cg0796): 2-methylcitrate dehydratase (EC 4.2.1.79); prpB (cg0797): Methylisocitrate lyase (EC 4.1.3.30); prpC (cg0798): 2-methylcitrate synthase (EC 2.3.3.5).
- prpD-prpB-prpC. Site: TGTGGTGTGCAACATT at -46 (score 3.7). Genes: prpD (cg0759): 2-methylcitrate dehydratase (EC 4.2.1.79); prpB (cg0760): Methylisocitrate lyase (EC 4.1.3.30); prpC (cg0762): 2-methylcitrate synthase (EC 2.3.3.5).
- accD1. Site: AGTGATGTAAATCACC at -65 (score 4.7). Genes: accD1 (cg0812): Propionyl-CoA carboxylase beta chain (EC 6.4.1.3).
- gabT2-gabD2-gabP. Site: TGTATCTCACCTCACA at -25 (score 3.9). Genes: gabT2 (cg0566): 4-aminobutyrate aminotransferase (EC 2.6.1.19); gabD2 (cg0567): Succinate-semialdehyde dehydrogenase [NADP+] (EC 1.2.1.16); gabP (cg0568): Predicted amino acids permease.
- fas-IA. Site: GGTGAACAAGGCCACA at -354 (score 4). Genes: fas-IA (cg2743): [Acyl-carrier-protein] acetyl transferase of FASI (EC 2.3.1.38) / Enoyl-[acyl-carrier-protein] reductase of FASI (EC 1.3.1.9) / 3-hydroxypalmitoyl-[acyl-carrier-protein] dehydratase of FASI (EC 4.2.1.61).
- thrC. Sites: AGTGATCAGCAACACT at -108 (score 4); CGTGGGCGAAGTCACC at -81 (score 3.5). Genes: thrC (cg2437): Threonine synthase (EC 4.2.3.1).
- recJ. Site: TATGACCGTTACCTCA at -1 (score 3.1). Genes: recJ (cg1956): Ssingle-stranded DNA exonuclease.
- citH. Site: CGTGACACGCGCCACC at -84 (score 3.6). Genes: citH (cg0088): Citrate transporter CitH.
- pqo. Site: GGTGTTTTAGACCACG at -413 (score 3.8). Genes: pqo (cg2891): Pyruvate oxidase [ubiquinone, cytochrome] (EC 1.2.2.2).
- cg3286-copO. Site: GGTGACCCAGCCCACC at -161 (score 3.8). Genes: cg3286: conserved hypothetical protein; copO (cg3287): Multicopper oxidase, secreted.
- ugpA-ugpE-ugpB-ugpC. Site: GGACATTTAGGTCACA at -30 (score 3.5). Genes: ugpA (cg1568): Glycerol-3-phosphate ABC transporter, permease protein 1 (TC 3.A.1.1.3); ugpE (cg1569): Glycerol-3-phosphate ABC transporter, permease protein 2 (TC 3.A.1.1.3); ugpB (cg1570): Glycerol-3-phosphate ABC transporter, substrate-binding protein (TC 3.A.1.1.3); ugpC (cg1571): Glycerol-3-phosphate ABC transporter, ATP-binding protein (TC 3.A.1.1.3).
- pstS-pstC-pstA-pstB. Site: TGTGATTAGAGTCTCC at -214 (score 4). Genes: pstS (cg2846): Phosphate ABC transport system, substrate-binding protein; pstC (cg2845): Phosphate ABC transport system, permease protein 1; pstA (cg2844): Phosphate ABC transport system, permease protein 2; pstB (cg2843): Phosphate ABC transport system, ATP-binding protein.
- fabG1-cg0345-fadE-fadB. Site: AGTGTCTGGGATCACA at -36 (score 4.1). Genes: fabG1 (cg0344): 3-oxoacyl-[acyl-carrier-protein] reductase (EC 1.1.1.100); cg0345: Putative metal-dependent hydrolase of the TIM-barrel fold; fadE (cg0346): Acyl-CoA dehydrogenase (EC 1.3.99.-); fadB (cg0347): Predicted enoyl-CoA hydratase (EC 4.2.1.17).
- cg0247-glfT. Site: TGTGCCCGCCGCCACA at -279 (score 3.6). Genes: cg0247: Putative glycosyl lyase; glfT (cg0246): Galactofuranosyl transferase (EC 2.4.1.287).
- cg1735. Site: AGTGATAAACATCACA at -497 (score 4.7). Genes: cg1735: Secreted cell wall-associated hydrolase (invasion-associated protein).
- ppc. Site: AGAGCTTTAAAGCACA at -181 (score 3.6). Genes: ppc (cg1787): Phosphoenolpyruvate carboxylase (EC 4.1.1.31).
- pgk-tpiA. Site: TGTGTCTTTAATCAAT at -124 (score 3.5). Genes: pgk (cg1790): Phosphoglycerate kinase (EC 2.7.2.3); tpiA (cg1789): Triosephosphate isomerase (EC 5.3.1.1).
- gap. Sites: TGTGAGTTGCATCACA at -436 (score 5); TGTAATGTAGTTCATA at -378 (score 3.8). Genes: gap (cg1791): NAD-dependent glyceraldehyde-3-phosphate dehydrogenase (EC 1.2.1.12).
- gltA. Site: TGTGCACCAGTCCACT at -387 (score 3.6). Genes: gltA (cg0949): Citrate synthase (EC 2.3.3.1).
- ilvB-ilvN-ilvC. Site: TGTGTAGCATGACACA at -309 (score 4.1). Genes: ilvB (cg1435): Acetolactate synthase, large subunit (EC 2.2.1.6); ilvN (cg1436): Acetolactate synthase, small subunit (EC 2.2.1.6); ilvC (cg1437): Ketol-acid reductoisomerase (EC 1.1.1.86).
- echA3-cg1050. Site: TGTGATGTGCCACACT at -23 (score 4.4). Genes: echA3 (cg1049): 3-hydroxyisobutyryl-CoA hydrolase (EC 3.1.2.4); cg1050: Conserved hypothetical protein.
- putP-cg1313-cg1314. Site: AGTGTTGTAGTTCACA at -75 (score 4.5). Genes: putP (cg1314): Sodium/proline symporter; cg1313: Putative exported protein; cg1314 (cg1312): integral membrane protein.
- acn-acnR-gat. Site: AGAAAGTCACATCACG at -268 (score 3.1). Genes: acn (cg1737): Aconitate hydratase (EC 4.2.1.3) / 2-methylisocitrate dehydratase (EC 4.2.1.99); acnR (cg1738): Aconitase gene transcriptional regulator AcnR, TetR family; gat (cg1739): Glutamine amidotransferase (EC 6.3.5.2).

Biological process: Energy metabolism; Carbohydrate metabolism
Effector: Cyclic 3',5'-AMP
Regulator family: CRP
Regulator locus tag: cg0350
Regulog: GlxR - Corynebacteriaceae
